Protein: AQP5 (aquaporin 5)
Organism: Homo sapiens
Source: PhosphoSitePlus regulatory sites
Protein type: Channel, misc.; Membrane protein, integral; Membrane protein, multi-pass; Transporter; Transporter, aquaporin family
UniProt: P55064

Modified sites with a known effect (2):
- S156 phosphorylation: STDSRRTsPVGSPAL | domain MIP | function: activity, induced; intracellular localization; phosphorylation | process: cell cycle regulation; cell motility, induced | protein binding: LYN (induced); Src (induced); GADS (induced) | note: increases posphorylation of Rb at S780; S156 to glutamate (S156E) increased constitutive membrane expression of AQP5, increased membrane expression by PKA inhibitory peptide; affects cell proliferation; stimulates cells to undergo epithelial-mesenchymal transition (EMT) | PMID 18478076; 18583321; 26569106
- S183 phosphorylation: GIYFTGCsMNPARSF | domain MIP | function: activity, inhibited | note: impaired water permeability through pore blockage | PMID 31277235
